# Vasogenic Brain Edema
Organism: Homo sapiens
Source: DisGeNet, disease

Members (7):
MMP9, MYL9, MYLK, NOS2, PLAU, S100B, TNF